cephalosporin C biosynthetic gene cluster (FunBGCs FBGC00381)

Organism: Acremonium chrysogenum ATCC 11550
Core enzymes: none

Genes, in cluster order
- cefG (ACRE_042790; KFH44925.1): acetyltransferase CefG
- cefEF (ACRE_042800; KFH44919.1): 2OG-Fe(II)-dependent dioxygenase CefEF

References: PMID 25291769, doi:10.1128/genomeA.00948-14